Type: protein
Organism: Homo sapiens

Targets:
- [this protein] up-regulates IKBKG by binding; target in IKK-complex. PMID 18287044
- [this protein] is a component of CBM (complex). PMID 15122200
- [this protein] increases the expression of NFKB1 by transcriptional regulation (indirect). PMID 14695475

Regulator: BCL10
Identifier: O95999
Protein name: B-cell lymphoma/leukemia 10